Curated chemical-gene interactions, Comparative Toxicogenomics Database
Organism: Rattus norvegicus

Effects on cell and tissue processes:
- [furan affects energy homeostasis] which results in increased abundance of the compound, in Liver (PMID 27402187)
- the compound affects regulation of respiratory system process (PMID 25480120)
- AR C155858 affects the reaction [the compound affects regulation of respiratory system process] (PMID 25480120)

Compound: 4-hydroxybutyric acid (MeSH C111420)
